Text mining of the figure suggests these Homo sapiens genes: DNASE2B, BOC

Caption: General scheme of the enantioselective pathway for the synthesis of compounds of the BDP series [] (DIAD is diisopropyl azodicarboxylate).
Paper: Recent Small-Molecule Inhibitors of the p53–MDM2 Protein–Protein Interaction. Anastasia Beloglazkina, et al. Molecules. 2020 Mar;25(5):1211. PMC7179467, Scheme 10
Pathway figure: General scheme of the enantioselective pathway for the synthesis of compounds of the BDP series  (DIAD is diisopropyl azodicarboxylate)
